MNXR205515: reaction in the MetaNetX namespace

Reaction: 10 NADH + 8 FADH2 + No description = (13Z,16Z)-docosadienoyl-CoA + 8 FAD + 10 CoA + 10 NAD(+) + 10 H2O
Not balanced or not checked.

The same reaction in each source database:
- VMH HMR_3424: 10 Water + 10 Nicotinamide adenine dinucleotide + 10 Coenzyme A + 8 Flavin adenine dinucleotide oxidized + 13Z,16Z-Docosadienoyl Coenzyme A => 10 h + 10 Nicotinamide adenine dinucleotide - reduced + 1accoa + 8 Flavin adenine dinucleotide reduced
